Type: synthetic organic

Targets:
activin A receptor type 1 [ACVR1] (inhibitor, inhibition; pIC50 7.5; human; PMID 23639540)
activin A receptor type IL [ACVRL1] (inhibitor, inhibition; pIC50 7.3; human; PMID 23639540)
bone morphogenetic protein receptor type IA [BMPR1A] (inhibitor, inhibition; pIC50 5.0; human; PMID 23639540)

Ligand: ML347